NADH-ubiquinone oxidoreductase chain 2 (gene ND2, UniProt Q8HQD4, BMDBP00333)

Organism: Bos taurus
Type: enzyme
General function: Energy production and conversion
Specific function: Core subunit of the mitochondrial membrane respiratory chain NADH dehydrogenase (Complex I) that is believed to belong to the minimal assembly required for catalysis. Complex I functions in the transfer of electrons from NADH to the respiratory chain. The immediate electron acceptor for the enzyme is believed to be ubiquinone.

Associated metabolites
Ubiquinol; QH2; NADH; Ubiquinone; Ubiquinol-6